SAN1 (SGD:S000002550)
GO-CAM causal activity model. Organism: Saccharomyces cerevisiae S288C.

Annotated activities:
- SAN1 acts in ubiquitin-dependent protein catabolic process [PMID 15797381]
- SAN1 acts in response to misfolded protein [PMID 15797381]
- SAN1 acts in nuclear protein quality control by the ubiquitin-proteasome system [PMID 20080635]
- SAN1 has ubiquitin protein ligase activity; part of protein ubiquitination [PMID 15078868]
- SAN1 has ubiquitin-protein transferase activity [PMID 15078868]
- SAN1 has zinc ion binding [PMID 30358795]
Other statements:
- SAN1 (located in cytoplasm) [PMID 20080635]
- SAN1 (located in nucleus) [PMID 15797381]